HDLBP
Organism: Homo sapiens
Identifier: Q00341
Protein name: Vigilin

Regulation collected from pathway and interaction resources:
1. MYC (Myc proto-oncogene protein) activates HDLBP [SPIKE; PMID 17093053]
2. Signalling regulators without a cited paper, each acts on HDLBP: CHEK1 [PhosphoSite, iPTMnet]
3. Signalling regulators without a cited paper, each activates HDLBP: PDPK1, STK11 [PhosphoNetworks, Wang]
4. SREBF1 (Sterol regulatory element-binding protein 1) induces transcription of HDLBP [TFactS; PMID 11145566, 1202117]
5. AR (Androgen receptor) regulates transcription of HDLBP [HTRIdb; PMID 20610535]
6. ESR1 (Estrogen receptor) induces transcription of HDLBP [PAZAR, TFactS, DoRothEA confidence D; PMID 12021179]
7. ESR2 (Estrogen receptor beta) induces transcription of HDLBP [TFactS; PMID 12021179]
8. FOXP3 (Forkhead box protein P3) regulates transcription of HDLBP [HTRIdb; PMID 20554955]
9. SP1 (Transcription factor Sp1) induces transcription of HDLBP [ReMap, TFactS, DoRothEA confidence D; PMID 11145566]
10. YY1 (Transcriptional repressor protein YY1) represses transcription of HDLBP [ENCODE-proximal, HOCOMOCO, JASPAR, ReMap, TFactS, DoRothEA confidence C; PMID 11145566]
11. Phosphorylation at Thr8 by CHEK1 [PhosphoSite]
12. Binding partners, no direction known: SMAD4 [HPRD, SPIKE; PMID 15231748]; SOS1 [SPIKE; PMID 20936779]; TENT5A [HINT, HPRD, SPIKE; PMID 33961781, 15231748, 16713569]

Intercellular roles and location: intracellular